TNF- A–inducible genes that were specifically downregulated after DC treatment but not by C95 curcumin: the apoptosis pathway
Neuroprotective and Antiinflammatory Properties of a Novel Demethylated Curcuminoid. Savita Khanna, et al. Antioxid Redox Signal. 2009 Mar;11(3):449-468. PMC2787730, FIG. 11

TNF- α–inducible genes that were specifically downregulated after DC treatment but not by C95 curcumin: the apoptosis pathway. The genes shown in cluster were subjected to functional analysis by using DAVID (NIAID, NIH). One of the major known pathways (KEGG) identified in this category was the apoptosis pathway. The gene candidates that were differentially expressed in response to DC are marked with asterisks. DAVID, Database for Annotation, Visualization, and Integrated Discovery; KEGG, Kyoto Encyclopedia of Genes and Genomes. (For interpretation of the references to color in this figure legend, the reader is referred to the web version of this article at www.liebertonline.com/ars).

Automatic matches of the figure's words to Homo sapiens gene names (unchecked): LAP, FAS, FADD, TRADD, TRAF2, ENDOG, MYD88, BID, NGF, BAD, ATM, BAX
